One subsystem of Scott2024 - Genome-scale metabolic model of Clostridium luticellarii (BioModels MODEL2411260001), a genome-scale metabolic model of Clostridium luticellarii: 3 reactions.
The model assigns no subsystems; reactions are grouped by the KEGG pathway of their KEGG reaction, so a group may be only a fragment of its pathway.

1. Acetyl-CoA C-acetyltransferase, EC 2.3.1.9
   2 Acetyl-CoA ⇌ Acetoacetyl-CoA + Coenzyme A  (cytosol)
   Rhea 21038, 21037; KEGG R00238; MetaNetX MNXR95194

2. 3-hydroxyacyl-CoA dehydrogenase (acetoacetyl-CoA), EC 1.1.1.35
   Acetoacetyl-CoA + H+ + Nicotinamide adenine dinucleotide - reduced ⇌ (S)-3-Hydroxybutanoyl-CoA + Nicotinamide adenine dinucleotide  (cytosol)
   Rhea 30801, 30802; KEGG R01975; MetaNetX MNXR100541

3. 3-hydroxyacyl-CoA dehydratase (3-hydroxybutanoyl-CoA), EC 4.2.1.150, 4.2.1.17, 4.2.1.55
   (S)-3-Hydroxybutanoyl-CoA ⇌ Crotonoyl-CoA + H2O  (cytosol)
   Rhea 26559, 26558; KEGG R03026; MetaNetX MNXR97883

Subsystem: Fatty acid degradation